MNXR191694: reaction in the MetaNetX namespace

Reaction: UDP-N-acetyl-alpha-D-galactosamine (MNXM1100890) + N-acetyl-alpha-D-galactosaminyl-di-trans,octa-cis-undecaprenyl diphosphate (MNXM1368155) = UDP (MNXM1102128) + alpha-D-GalNAc-(1->6)-alpha-D-GalNAc-diphospho-ditrans,octacis-undecaprenol (MNXM1106934) + H(+) (MNXM1)
Mass and charge balanced.
Compounds:
- UDP-N-acetyl-alpha-D-galactosamine (MNXM1100890; chebi:67138), C17H25N3O17P2, charge -2, SMILES CC(=O)N[C@H]1[C@@H](OP(=O)([O-])OP(=O)([O-])OC[C@H]2O[C@@H](N3C=CC(=O)NC3=O)[C@H](O)[C@@H]2O)O[C@H](CO)[C@H](O)[C@@H]1O
- N-acetyl-alpha-D-galactosaminyl-di-trans,octa-cis-undecaprenyl diphosphate (MNXM1368155; chebi:74214), C63H103NO12P2, charge -2, SMILES CC(=O)N[C@H]1[C@@H](OP(=O)([O-])OP(=O)([O-])OC/C=C(/C)CC/C=C(/C)CC/C=C(/C)CC/C=C(/C)CC/C=C(/C)CC/C=C(/C)CC/C=C(/C)CC/C=C(/C)CC/C=C(\C)CC/C=C(\C)CCC=C(C)C)O[C@H](CO)[C@H](O)[C@@H]1O
- UDP (MNXM1102128; chebi:58223), C9H11N2O12P2, charge -3, SMILES O=C1C=CN([C@@H]2O[C@H](COP(=O)([O-])OP(=O)([O-])[O-])[C@@H](O)[C@H]2O)C(=O)N1
- alpha-D-GalNAc-(1->6)-alpha-D-GalNAc-diphospho-ditrans,octacis-undecaprenol (MNXM1106934; metacycM:CPD-19349), C71H116N2O17P2, charge -2, SMILES CC(=O)N[C@H]1[C@H](OC[C@H]2O[C@H](OP(=O)([O-])OP(=O)([O-])OC/C=C(/C)CC/C=C(/C)CC/C=C(/C)CC/C=C(/C)CC/C=C(/C)CC/C=C(/C)CC/C=C(/C)CC/C=C(/C)CC/C=C(\C)CC/C=C(\C)CCC=C(C)C)[C@H](NC(C)=O)[C@@H](O)[C@H]2O)O[C@H](CO)[C@H](O)[C@@H]1O
- H(+) (MNXM1; mnx:PROTON), H, charge 1, SMILES [H+]
EC numbers: 2.4.1

The same reaction in each source database:
- MetaCyc RXN-18065: UDP-N-acetyl-alpha-D-galactosamine + alpha-D-GalNAc-PP-Und => alpha-D-GalNAc-(1->6)-alpha-D-GalNAc-diphospho-ditrans,octacis-undecaprenol + UDP + H+
- ModelSEED rxn45100: N-Acetyl-alpha-D-galactosaminyl-diphospho-ditrans,octacis-undecaprenol + UDP-GalNAc = UDP + N-acetyl-alpha-D-galactosaminyl-(1->6)-N-acetyl-alpha-D-galactosaminyl-diphospho-ditrans,octacis-undecaprenol
